One subsystem of Sco-GEM, a genome-scale metabolic model of Streptomyces coelicolor A3(2): 1 reaction.
The model file names no subsystems; reactions are grouped by the subsystem or pathway that their identifiers have in BiGG, VMH, KEGG or MetaCyc, so a group may be only a fragment of its pathway.

reaction | equation | compartment | EC | gene rule | PMID
2-dehydro-3-deoxy-D-gluconate transport via proton symport, reversible | 2-Dehydro-3-deoxy-D-gluconate [extracellular] + H+ [extracellular] <=> 2-Dehydro-3-deoxy-D-gluconate [cytoplasm] + H+ [cytoplasm] | several | - | - | -

Subsystem: Secondary transporters